NOC2L (Homo sapiens): relations recorded in Comparative Toxicogenomics Database
Gene-to-gene relations here were derived automatically, often by joining two papers through a shared chemical. They need not mean that one gene acts on the other.

NOC2L has its expression controlled by FGF2 [PMID 37664457]; INS [PMID 28628672].
NOC2L is affected by 17beta-estradiol [PMID 23019147, 31614463]; 3-isobutyl-1-methyl-7H-xanthine [PMID 28628672]; Arsenic [PMID 25304211]; CGP 52608 [PMID 28238834]; FR900359 [PMID 37730182]; all-trans-retinoic acid [PMID 23724009]; aristolochic acid A [PMID 33212167]; benzatropine [PMID 34122009]; benzo[a]pyrene [PMID 27901495]; benzo[e]pyrene [PMID 30157460]; bisphenol F [PMID 28628672]; caffeine [PMID 35688186]; clozapine [PMID 34122009]; coumarin [PMID 35688186]; dexamethasone [PMID 12782123, 28628672]; dicrotophos [PMID 28302478]; doxorubicin [PMID 29803840]; indometacin [PMID 28628672]; ivermectin [PMID 32959892]; methapyrilene [PMID 30157460]; methotrexate [PMID 24449571]; methylarsonous acid [PMID 23487506]; polychlorobiphenyl [PMID 21334430]; ribonucleotide; silicon dioxide [PMID 25895662].
NOC2L is affected by sodium arsenite [PMID 34032870]; valproic acid [PMID 23179753, 29154799].
NOC2L is in a complex with RORA.